Expanded VMH model for activation of glucose counterregulation to include stimulatory and inhibitory input from the CRF family of neuropeptides
Bringing Light to the Dark Side of Insulin. Robert S. Sherwin. Diabetes. 2008 Sep;57(9):2259-2268. PMC2518475, F5

Expanded VMH model for activation of glucose counterregulation to include stimulatory and inhibitory input from the CRF family of neuropeptides. The model posits that hypoglycemia provokes the activation of AMP kinase in VMH glucose-inhibited neurons. Simultaneously, the inhibitory neuronal inputs, urocortin III and GABA, are suppressed, and the CRF metabolic stress pathway is activated. Together, these changes act in concert to fully activate downstream neural pathways to restore glucose homeostasis.
